Ifosfamide
Phalangeridae, Comparative Toxicogenomics Database, MeSH D007069

Ifosfamide analog results in decreased expression of mRNA:
- SLC34A1 (PMID 17003823)

Ifosfamide analog results in decreased expression of protein:
- SLC34A1 (PMID 17003823)

Interactions in context:
- Ifosfamide analog inhibits the reaction [SLC34A1 protein results in increased transport of Phosphates] (PMID 17003823)
